MNXR188842: Serine C palmitoyltransferase

Reaction: hexadecanoyl-CoA (MNXM1106160) + H(+) (MNXM1) + L-serine (MNXM737787) = CO2 (MNXM13) + 3-oxosphinganine (MNXM559) + CoA (MNXM727276)
Mass and charge balanced.
EC numbers: 2.3.1.50 (serine C-palmitoyltransferase)

The same reaction in each source database:
- BiGG SERPT (Serine C palmitoyltransferase): CO2 CO2 + Coenzyme A + 3 Dehydrosphinganine C18H38NO2 = H+ + Palmitoyl-CoA (n-C16:0CoA) + L-Serine
- BiGG SERPTr (Serine C-palmitoyltransferase): Coenzyme A + CO2 CO2 + 3 Dehydrosphinganine C18H38NO2 = H+ + Palmitoyl-CoA (n-C16:0CoA) + L-Serine
- KEGG R01281 (palmitoyl-CoA:L-serine C-palmitoyltransferase (decarboxylating)): Palmitoyl-CoA + L-Serine <=> 3-Dehydrosphinganine + CoA + CO2
- MetaCyc SERINE-C-PALMITOYLTRANSFERASE-RXN: palmitoyl-CoA + L-serine + H+ => 3-dehydrosphinganine + CO2 + coenzyme A
- Rhea 14761: L-serine + hexadecanoyl-CoA + H(+) = 3-oxosphinganine + CO2 + CoA
- SABIO-RK 1497: L-Serine + Palmitoyl-CoA = Coenzyme A + CO2 + 3-Dehydro-D-sphinganine
- ModelSEED rxn00948 (Palmitoyl-CoA:L-serine C-palmitoyltransferase (decarboxylating); 3-oxosphinganine synthetase; R01281; SPT; Serine palmitoyltransferase 1; acyl-CoA:serine C-2 acyltransferase decarboxylating; palmitoyl-CoA:L-serine C-palmitoyltransferase (decarboxylating); serine C-palmitoyltransferase; serine palmitoyltransferase): L-Serine + H+ + Palmitoyl-CoA = CoA + CO2 + 3-Dehydrosphinganine
- ModelSEED rxn27106 (SPT; 3-oxosphinganine synthetase; Palmitoyl-CoA:L-serine C-palmitoyltransferase (decarboxylating); SERINE-C-PALMITOYLTRANSFERASE-RXN.r; Serine palmitoyltransferase 1; acyl-CoA:serine C-2 acyltransferase decarboxylating; palmitoyl-CoA:L-serine C-palmitoyltransferase (decarboxylating); serine C-palmitoyltransferase; serine palmitoyltransferase): L-Serine + H+ + Palmitoyl-CoA = CoA + CO2 + 3-Dehydrosphinganine
- ModelSEED rxn27107 (SPT; 3-oxosphinganine synthetase; Palmitoyl-CoA:L-serine C-palmitoyltransferase (decarboxylating); SERINE-C-PALMITOYLTRANSFERASE-RXN.v; Serine palmitoyltransferase 1; acyl-CoA:serine C-2 acyltransferase decarboxylating; palmitoyl-CoA:L-serine C-palmitoyltransferase (decarboxylating); serine C-palmitoyltransferase; serine palmitoyltransferase): L-Serine + H+ + Palmitoyl-CoA = CoA + CO2 + 3-Dehydrosphinganine
- VMH SERPT: h + L-serine + Palmitoyl-CoA (n-C16:0CoA) => Carbon dioxide + (2S)-1-hydroxy-3-oxooctadecan-2-aminium + Coenzyme A
